Is NFKB a good target for cancer therapy? Hopes and pitfalls
Is NF-κB a good target for cancer therapy? Hopes and pitfalls. Véronique Baud, et al. Nat Rev Drug Discov. ;8(1):33-40. PMC2729321, F3

The classical and alternative NF-κB signaling pathways are represented downstream of CD40 and BAFF-R. Arrows indicate activating steps, and bars indicate inhibitory steps. Negative regulators subject to loss-of-function mutations are in red, and positive regulators affected by gain-of-function mutations are in green. Either type of mutations lead to NF-κB constitutive activation through NIK stabilization. The proteasome inhibitor bortezomib (BTZ) blocks both classical and alternative NF-κB signaling, whereas the IKKβ-specific inhibitor MLN120B (MLN) only blocks the classical NF-κB pathway. See text for further details.

Possible Homo sapiens genes, matched automatically to the figure's text: TRAF5, TRAF6, TRAF2, TRAF3, CYLD, MLN, RELA, RELB
